Organism: Bacillus velezensis (strain DSM 23117 / BGSC 10A6 / LMG 26770 / FZB42) (Bacillus amyloliquefaciens subsp. plantarum)

Sub-pathway: (R)-pantoate from 3-methyl-2-oxobutanoate
Step 1 of 2: 3-methyl-2-oxobutanoate hydroxymethyltransferase, gene panB (RBAM_020580), UniProt A7Z5Z4, EC 2.1.2.11
  (6R)-5,10-methylene-5,6,7,8-tetrahydrofolate + 3-methyl-2-oxobutanoate + H2O = 2-dehydropantoate + (6S)-5,6,7,8-tetrahydrofolate [RHEA:11824]
  Cofactors: Mg(2+)
  Location: Cytoplasm
  Evidence for the pathway: by sequence model

Sub-pathway: beta-alanine from L-aspartate
Step 1 of 1: Aspartate 1-decarboxylase, gene panD (RBAM_020560), UniProt A7Z5Z2, EC 4.1.1.11
  L-aspartate + H(+) = beta-alanine + CO2 [RHEA:19497]
  Cofactors: pyruvate
  Location: Cytoplasm
  Evidence for the pathway: by sequence model

Sub-pathway: (R)-pantothenate from (R)-pantoate and beta-alanine
Step 1 of 1: Pantothenate synthetase, gene panC (RBAM_020570), UniProt A7Z5Z3, EC 6.3.2.1
  (R)-pantoate + beta-alanine + ATP = (R)-pantothenate + AMP + diphosphate + H(+) [RHEA:10912]
  Location: Cytoplasm
  Evidence for the pathway: by sequence model

Pathway: (R)-pantothenate biosynthesis (cofactor biosynthesis) in Bacillus velezensis (strain DSM 23117 / BGSC 10A6 / LMG 26770 / FZB42) (Bacillus amyloliquefaciens subsp. plantarum).
